Organism: Prochlorococcus marinus (strain MIT 9303)

Sub-pathway: CoA from (R)-pantothenate
Step 4 of 5: Phosphopantetheine adenylyltransferase, gene coaD (P9303_14961), UniProt A2C9T2, EC 2.7.7.3
  (R)-4'-phosphopantetheine + ATP + H(+) = 3'-dephospho-CoA + diphosphate [RHEA:19801]
  Cofactors: Mg(2+)
  Location: Cytoplasm
  Function: Reversibly transfers an adenylyl group from ATP to 4'-phosphopantetheine, yielding dephospho-CoA (dPCoA) and pyrophosphate.
  Evidence for the pathway: by sequence model

Pathway: coenzyme A biosynthesis (cofactor biosynthesis) in Prochlorococcus marinus (strain MIT 9303).
